Caption: Expression patterns of genes of the p38MAPK signaling pathway in the intestinal tissue. (A) Intestinal tissue exposed to 10 μM DON; (B) Intestinal tissue exposed to S. cerevisiae boulardii and 10 μM DON. Red nodes represent up-regulated genes, and green nodes represent down-regulated genes identified in our differential expression analysis. Darker node colors indicate more extreme (high or low) up- or down-regulation of the respective gene. White nodes represent genes involved in the signaling pathway that were not identified in the microarray analysis. The red circles indicate genes showing different expression pattern in both conditions.
Paper: Saccharomyces cerevisiae boulardii Reduces the Deoxynivalenol-Induced Alteration of the Intestinal Transcriptome. Imourana Alassane-Kpembi, et al. Toxins (Basel). 2018 May;10(5):199. PMC5983255, F4
Pathway figure: P38MAPK signaling pathway in the intestinal tissue
